Candidate Homo sapiens genes, from OCR of the figure and alias matching: PTPRF, LYST

Caption: Diagrammatic representation of the flavonoid biosynthetic pathway in apple. Enzymes for each step are shown in bold. Flavonoid intermediates are boxed and principle flavonoid end products are in gray boxes. The Phe ammonia lyase (PAL) enzyme is at a key branch point of the phenylpropanoid pathway that can lead to many classes of compounds. Enzymes required for flavonoid synthesis: CHS, Chalcone synthase; CHI, chalcone isomerase; F3H, flavanone-3β-hydroxylase; DFR, dihydroflavonol-4-reductase; LDOX, leucoanthocyanidin dioxygenase. Enzymes specific for various flavonoid compounds: UFGT, UDP-glycose:flavonoid-3-O-glycosyltransferase for anthocyanin synthesis. The unidentified enzyme encoding a glycosyl transferase for flavonol glycone synthesis is referred to as GT. The flavononoid-3′-hydroxylase enzyme has been omitted for clarity but it may hydroxylate several of the intermediates from the CHI step onwards.
Paper: Light-Induced Expression of a MYB Gene Regulates Anthocyanin Biosynthesis in Red Apples. Adam M. Takos, et al. Plant Physiol. 2006 Nov;142(3):1216-1232. PMC1630764, Figure 1
Pathway figure: Diagrammatic representation of the flavonoid biosynthetic pathway in apple
